MNXR109778: CoA,glutathione:NADP+ oxidoreductase (disulfide-forming)

Reaction: H(+) (MNXM1) + CoA-glutathione (MNXM2222) + NADPH (MNXM738702) = glutathione (MNXM490899) + NADP(+) (MNXM5) + CoA (MNXM727276)
Mass and charge balanced.
Compounds:
- H(+) (MNXM1; mnx:PROTON), H, charge 1, SMILES [H+]
- CoA-glutathione (MNXM2222; chebi:60023), C31H46N10O22P3S2, charge -5, SMILES CC(C)(COP(=O)([O-])OP(=O)([O-])OC[C@H]1O[C@@H](N2C=NC3=C2N=CN=C3N)[C@H](O)[C@@H]1OP(=O)([O-])[O-])[C@@H](O)C(=O)NCCC(=O)NCCSSC[C@H](NC(=O)CC[C@H]([NH3+])C(=O)[O-])C(=O)NCC(=O)[O-]
- NADPH (MNXM738702; chebi:57783), C21H26N7O17P3, charge -4, SMILES NC(=O)C1=CN([C@@H]2O[C@H](COP(=O)([O-])OP(=O)([O-])OC[C@H]3O[C@@H](N4C=NC5=C4N=CN=C5N)[C@H](OP(=O)([O-])[O-])[C@@H]3O)[C@@H](O)[C@H]2O)C=CC1
- glutathione (MNXM490899; chebi:57925), C10H16N3O6S, charge -1, SMILES [NH3+][C@@H](CCC(=O)N[C@@H](CS)C(=O)NCC(=O)[O-])C(=O)[O-]
- NADP(+) (MNXM5; chebi:58349), C21H25N7O17P3, charge -3, SMILES NC(=O)C1=CC=C[N+]([C@@H]2O[C@H](COP(=O)([O-])OP(=O)([O-])OC[C@H]3O[C@@H](N4C=NC5=C4N=CN=C5N)[C@H](OP(=O)([O-])[O-])[C@@H]3O)[C@@H](O)[C@H]2O)=C1
- CoA (MNXM727276; chebi:57287), C21H32N7O16P3S, charge -4, SMILES CC(C)(COP(=O)([O-])OP(=O)([O-])OC[C@H]1O[C@@H](N2C=NC3=C2N=CN=C3N)[C@H](O)[C@@H]1OP(=O)([O-])[O-])[C@@H](O)C(=O)NCCC(=O)NCCS
EC numbers: 1.8.1.10 (CoA-glutathione reductase); 1.8.1.14 (CoA-disulfide reductase); 1.8.4.2 (protein-disulfide reductase (glutathione))

The same reaction in each source database:
- KEGG R05714 (CoA,glutathione:NADP+ oxidoreductase (disulfide-forming); NADPH:CoA-glutathione oxidoreductase): CoA + Glutathione + NADP+ <=> CoA-glutathione + NADPH + H+
- MetaCyc COA-GLUTATHIONE-REDUCTASE-NADPH-RXN: glutathione + coenzyme A + NADP+ <= H+ + CoA-glutathione mixed disulfide + NADPH
- Rhea 14617: glutathione + NADP(+) + CoA = CoA-glutathione + NADPH + H(+)
- SABIO-RK 5308: NADP+ + Coenzyme A + Reduced glutathione = H+ + NADPH + CoA-glutathione
- ModelSEED rxn03980 (CoA,glutathione:NADP+ oxidoreductase (disulfide-forming); CoA-glutathione reductase; NADPH-dependent coenzyme A-SS-glutathione reductase; NADPH2:CoA-glutathione oxidoreductase; NADPH:CoA-glutathione oxidoreductase; R05714; coenzyme A disulfide-glutathione reductase; coenzyme A glutathione disulfide reductase; glutathione:NADP+ oxidoreductase (CoA-acylating)): NADP + CoA + GSH = NADPH + H+ + CoA-glutathione
